MNXR168690: phycoerythrocyanin alpha-cysteine-84 phycoviolobilin lyase/isomerase

Reaction: apo-L-cysteinyl(84)-[phycoerythrocyanin alpha-subunit] (MNXM1090279) + (2R,3E)-phycocyanobilin (MNXM1371522) = phycoviolobilin-L-cysteinyl(84)-[phycoerythrocyanin alpha-subunit] (MNXM1090280)
Not balanced or not checked.
Compounds:
- apo-L-cysteinyl(84)-[phycoerythrocyanin alpha-subunit] (MNXM1090279; rheaG:11249)
- (2R,3E)-phycocyanobilin (MNXM1371522; chebi:85275), C33H36N4O6, charge -2, SMILES C/C=C1C(=C/C2=N/C(=C\C3=C(CCC(=O)[O-])C(C)=C(/C=C4\NC(=O)C(CC)=C4C)N3)C(CCC(=O)[O-])=C2C)/NC(=O)[C@@H]/1C
- phycoviolobilin-L-cysteinyl(84)-[phycoerythrocyanin alpha-subunit] (MNXM1090280; rheaG:11250)
EC numbers: 4.4.1.31 (phycoerythrocyanin alpha-cysteine-84 phycoviolobilin lyase/isomerase)

The same reaction in each source database:
- Rhea 45520: phycoviolobilin-L-cysteinyl(84)-[phycoerythrocyanin alpha-subunit] = apo-L-cysteinyl(84)-[phycoerythrocyanin alpha-subunit] + (2R,3E)-phycocyanobilin
